Carnitine metabolism in Acinetobacter pittii (strain PHEA-2)

Class: Amine and polyamine metabolism

Member: Carnitine monooxygenase oxygenase subunit, gene yeaW (BDGL_000119), UniProt F0KFI5, EC 1.14.13.239
  (R)-carnitine + NADH + O2 + H(+) = (3R)-3-hydroxy-4-oxobutanoate + trimethylamine + NAD(+) + H2O [RHEA:55396] PMID:8000862
  (R)-carnitine + NADPH + O2 + H(+) = (3R)-3-hydroxy-4-oxobutanoate + trimethylamine + NADP(+) + H2O [RHEA:55368] PMID:8000862
  Cofactors: [2Fe-2S] cluster, Fe cation
  Regulation: Inhibited by EDTA.
  Function: Converts carnitine to trimethylamine and malic semialdehyde. Acts on both enantiomers.
  Evidence for the pathway: experimental (PMID:8000862)
Member: Carnitine monooxygenase reductase subunit, gene yeaX (BDGL_000121), UniProt F0KFI7, EC 1.14.13.239
  (R)-carnitine + NADH + O2 + H(+) = (3R)-3-hydroxy-4-oxobutanoate + trimethylamine + NAD(+) + H2O [RHEA:55396] PMID:8000862
  (R)-carnitine + NADPH + O2 + H(+) = (3R)-3-hydroxy-4-oxobutanoate + trimethylamine + NADP(+) + H2O [RHEA:55368] PMID:8000862
  Cofactors: FMN, [2Fe-2S] cluster
  Regulation: Inhibited by EDTA.
  Function: Converts carnitine to trimethylamine and malic semialdehyde. Acts on both enantiomers.
  Evidence for the pathway: experimental (PMID:8000862)
